# amide synthase
KEGG ortholog K15466
Symbol: rifF, asm9

## Pathways
- Biosynthesis of ansamycins (map01051)
- Type I polyketide structures (map01052)

## Functional classification
- KEGG Orthology (KO) > Brite Hierarchies > Protein families: metabolism > Polyketide biosynthesis proteins
- Polyketide biosynthesis proteins > Polyketide tailoring proteins > Others

## References
- Pompeo F et al. Expression and purification of the rifamycin amide synthase, RifF, an enzyme homologous to the prokaryotic arylamine N-acetyltransferases. Protein Expr Purif 24:138-51 (2002) doi:10.1006/prep.2001.1550
- August PR et al. Biosynthesis of the ansamycin antibiotic rifamycin: deductions from the molecular analysis of the rif biosynthetic gene cluster of Amycolatopsis mediterranei S699. Chem Biol 5:69-79 (1998) PMID:9512878
